Melk
Mus musculus, iPTMnet

Note: the organism is that of the substrates

Substrates (phosphorylation sites) (1):
- Melk (maternal embryonic leucine zipper kinase): S521 (UniProt); PMID 17242355
